MNXR180655: Aminophospholipid translocase (pe1819Z1819Z), extracellular

Reaction: H(+) (MNXM1) [side 1] + ADP (MNXM40333) [side 1] + phosphatidylethanolamine (18:1(9Z)/18:1(9Z)) (MNXM737427) [side 2] + phosphate (MNXM9) [side 1] = ATP (MNXM3) [side 1] + phosphatidylethanolamine (18:1(9Z)/18:1(9Z)) (MNXM737427) [side 1] + H2O (WATER) [side 1]
Mass and charge balanced. Transport between compartments.
Compounds:
- H(+) (MNXM1; mnx:PROTON), H, charge 1, SMILES [H+]
- ADP (MNXM40333; chebi:456216), C10H12N5O10P2, charge -3, SMILES NC1=NC=NC2=C1N=CN2[C@@H]1O[C@H](COP(=O)([O-])OP(=O)([O-])[O-])[C@@H](O)[C@H]1O
- phosphatidylethanolamine (18:1(9Z)/18:1(9Z)) (MNXM737427; seedM:cpd30473)
- phosphate (MNXM9; chebi:43474), HO4P, charge -2, SMILES [H]OP(=O)([O-])[O-]
- ATP (MNXM3; chebi:30616), C10H12N5O13P3, charge -4, SMILES NC1=NC=NC2=C1N=CN2[C@@H]1O[C@H](COP(=O)([O-])OP(=O)([O-])OP(=O)([O-])[O-])[C@@H](O)[C@H]1O
- H2O (WATER; mnx:WATER), H2O, charge 0, SMILES [H]O[H]

The same reaction in each source database:
- ModelSEED rxn34437 (Aminophospholipid translocase (pe1819Z1819Z), extracellular; Aminophospholipid translocase (pe1819Z1819Z); R_PE1819Z1819Zt): H2O [inside] + ATP [inside] + phosphatidylethanolamine (18:1(9Z)/18:1(9Z)) [inside] = ADP [inside] + Phosphate [inside] + H+ [inside] + phosphatidylethanolamine (18:1(9Z)/18:1(9Z)) [outside]
